One subsystem of iMM904, a genome-scale metabolic model of Saccharomyces cerevisiae S288C: 3 reactions and 4 genes.

1. Nitrilase, EC 3.5.5.1
   2 H2O + Indole 3 acetonitrile => Indole 3 acetate + Ammonium  (cytosol)
   Genes: NIT1 [YIL164C] or NIT3 [YLR351C] or NIT2 [YJL126W]
   Rhea 45778, 45777; KEGG R03093; MetaNetX MNXR102070

2. Urea carboxylase, EC 6.3.4.6
   ATP + Bicarbonate + Urea <=> ADP + Allophanate + H+ + Phosphate  (cytosol)
   Genes: DUR12 [YBR208C]
   Rhea 20898, 20899; KEGG R00774; MetaNetX MNXR105149

3. Allophanate hydrolase, EC 3.5.1.54
   Allophanate + H2O + 3 H+ => 2 CO2 + 2 Ammonium  (cytosol)
   Genes: DUR12 [YBR208C]
   Rhea 19032, 19030; KEGG R00005; MetaNetX MNXR95786

Subsystem: Nitrogen Metabolism